UMP biosynthesis via salvage pathway in Bacillus cereus (strain B4264)

Class: Pyrimidine metabolism

Sub-pathway: UMP from uracil
Step 1 of 1: Uracil phosphoribosyltransferase, gene upp (BCB4264_A5437), UniProt B7HFL2, EC 2.4.2.9
  UMP + diphosphate = 5-phospho-alpha-D-ribose 1-diphosphate + uracil [RHEA:13017]
  Cofactors: Mg(2+)
  Regulation: Allosterically activated by GTP.
  Function: Catalyzes the conversion of uracil and 5-phospho-alpha-D-ribose 1-diphosphate (PRPP) to UMP and diphosphate.
  Evidence for the pathway: by sequence model

Sub-pathway: UMP from uridine
Step 1 of 1: Uridine kinase, gene udk (BCB4264_A4500), UniProt B7HE15, EC 2.7.1.48
  uridine + ATP = UMP + ADP + H(+) [RHEA:16825]
  cytidine + ATP = CMP + ADP + H(+) [RHEA:24674]
  Location: Cytoplasm
  Evidence for the pathway: by sequence model
